Kinetic measurements of one enzymatic reaction
Halobacterium mediterranei: (R)-2-hydroxyacid dehydrogenase (EC 1.1.1.272), ddh (Q2VEQ7). Source: A new D-2-hydroxyacid dehydrogenase with dual coenzyme-specificity from Haloferax mediterranei, sequence analysis and heterologous overexpression (PMID 17049749).
  - forward direction; rate law Michaelis-Menten; recombinant; pH 8.5, 40 °C; Km(3-Methyl-2-oxopentanoate) 0.00131 ± 7e-05 M, Vmax 2.888e-05 ± 2.333e-07 katal g^-1, Vmax/Km(3-Methyl-2-oxopentanoate) 22 ± 1 s^-1 g^-1, concentration(3-Methyl-2-oxopentanoate) 0.0005 to 0.03 M, concentration(NADPH) 0.00015 M
  - forward direction; rate law Michaelis-Menten; recombinant; pH 8.5, 40 °C; Vmax 4.833e-05 ± 5e-06 katal g^-1, concentration(3-Methyl-2-oxopentanoate) 0.025 M, Vmax/Km(NADPH) 1028 ± 161.7 s^-1 g^-1, Km(NADPH) 4.6e-05 ± 1.1e-05 M, concentration(NADPH) 2e-05 to 0.0003 M

Reaction: H+ + NADPH + 3-Methyl-2-oxopentanoate <-> NADP+ + D-2-Hydroxy-3-methylpentanoate (SABIO-RK)